Interactive analysis of biosurfactants in fruit-waste fermentation samples using BioSurfDB and MEGAN
Interactive analysis of biosurfactants in fruit-waste fermentation samples using BioSurfDB and MEGAN. Gabriela Fiori da Silva, et al. Sci Rep. 2022;12:7769. PMC9095615, F3

For each of the six fruit-based samples, we indicate the number of reads assigned to the different genes involved in non-ribosomal synthesis. The illustration is based on KEGG pathway ko01054 “Nonribosomal peptide structures”. Each gene is represented by a rectangle and inside each rectangle we use a bar chart to indicate the number of reads assigned from each of the six samples, namely Mango-1 and Mango-2 (yellow), Mix-1 and Mix2 (green) and Orange-1 and Orange-2 (gray).
